Mineral Waters
Homo sapiens, Comparative Toxicogenomics Database, MeSH D008900

Mineral Waters results in increased activity of protein:
- AHR (PMID 22490669)

Mineral Waters results in increased expression of mRNA:
- CYP1A1 (PMID 22490669)
